Left side:
- an N-acyl-1,2-diacyl-sn-glycero-3-phosphoethanolamine [N-acylphosphatidylethanolamine(1−)]: CHEBI:62537; formula C8H10NO9PR3, charge -1; SMILES *C(=O)NCCOP(=O)([O-])OC[C@@H](COC([1*])=O)OC([2*])=O
- H2O [water]: CHEBI:15377; formula H2O, charge 0; SMILES O
Right side:
- N,1-diacyl-sn-glycero-3-phosphoethanolamine [N-acyllysophosphatidylethanolamine(1−)]: CHEBI:85216; formula C7H11NO8PR2, charge -1; SMILES *C(=O)NCCOP(=O)([O-])OC[C@H](O)COC([1*])=O
- a fatty acid [fatty acid anion]: CHEBI:28868; formula CO2R, charge -1; SMILES *C(=O)[O-]
- H(+) [hydron]: CHEBI:15378; formula H, charge 1; SMILES [H+]
Reaction SMILES (left to right): *C(=O)NCCOP(=O)([O-])OC[C@@H](COC([1*])=O)OC([2*])=O.[H]O[H]>>*C(=O)NCCOP(=O)([O-])OC[C@H](O)COC([1*])=O.*C(=O)[O-].[H+]
Status: approved, chemically balanced.

Enzymes curated in Swiss-Prot (3 proteins, 3 organisms):
- Mus musculus (Mouse): Abhd4, (Lyso)-N-acylphosphatidylethanolamine lipase (Q8VD66; physiological direction left-to-right; experimental; PMID:16818490)
- Bos taurus (Bovine): ABHD4, (Lyso)-N-acylphosphatidylethanolamine lipase (Q5EA59; physiological direction left-to-right; by similarity)
- Homo sapiens (Human): ABHD4, (Lyso)-N-acylphosphatidylethanolamine lipase (Q8TB40; physiological direction left-to-right; by similarity)

Literature: PMID:16818490

These participants make up RHEA:45460: an N-acyl-1,2-diacyl-sn-glycero-3-phosphoethanolamine + H2O = N,1-diacyl-sn-glycero-3-phosphoethanolamine + a fatty acid + H(+)
General form of 3 reaction(s):
- N-hexadecanoyl-1,2-di-(9Z-octadecenoyl)-sn-glycero-3-phosphoethanolamine + H2O = N-hexadecanoyl-1-(9Z-octadecenoyl)-sn-glycero-3-phosphoethanolamine + (9Z)-octadecenoate + H(+) (RHEA:45424)
- N,1-dihexadecanoyl-2-(9Z,12Z-octadecadienoyl)-sn-glycero-3-phosphoethanolamine + H2O = N,1-dihexadecanoyl-sn-glycero-3-phosphoethanolamine + (9Z,12Z)-octadecadienoate + H(+) (RHEA:56424)
- an N-aryl-1,2-dihexadecanoyl-sn-glycero-3-phosphoethanolamine + H2O = an N-aryl-1-hexadecanoyl-sn-glycero-3-phosphoethanolamine + hexadecanoate + H(+) (RHEA:62048)
